L-tryptophan biosynthesis in Methanothermobacter marburgensis (strain ATCC BAA-927 / DSM 2133 / JCM 14651 / NBRC 100331 / OCM 82 / Marburg) (Methanobacterium thermoautotrophicum)

Class: Amino-acid biosynthesis

Sub-pathway: L-tryptophan from chorismate
Step 1 of 5: Anthranilate synthase component 1, gene trpE (MTBMA_c02340), UniProt P26940, EC 4.1.3.27
  chorismate + L-glutamine = anthranilate + pyruvate + L-glutamate + H(+) [RHEA:21732]
  Cofactors: Mg(2+)
  Regulation: Feedback inhibited by tryptophan.
Step 1 of 5: Anthranilate synthase component 2, gene trpG (MTBMA_c02350), UniProt P26923, EC 4.1.3.27
  chorismate + L-glutamine = anthranilate + pyruvate + L-glutamate + H(+) [RHEA:21732]
Step 2 of 5: Anthranilate phosphoribosyltransferase, gene trpD (MTBMA_c02400), UniProt P26925, EC 2.4.2.18
  N-(5-phospho-beta-D-ribosyl)anthranilate + diphosphate = 5-phospho-alpha-D-ribose 1-diphosphate + anthranilate [RHEA:11768]
  Cofactors: Mg(2+)
  Function: Catalyzes the transfer of the phosphoribosyl group of 5-phosphorylribose-1-pyrophosphate (PRPP) to anthranilate to yield N-(5'-phosphoribosyl)-anthranilate (PRA).
  Evidence for the pathway: by sequence model
Step 3 of 5: N-(5'-phosphoribosyl)anthranilate isomerase, gene trpF (MTBMA_c02370), UniProt P26941, EC 5.3.1.24
  N-(5-phospho-beta-D-ribosyl)anthranilate = 1-(2-carboxyphenylamino)-1-deoxy-D-ribulose 5-phosphate [RHEA:21540]
Step 4 of 5: Indole-3-glycerol phosphate synthase, gene trpC (MTBMA_c02360), UniProt P26939, EC 4.1.1.48
  1-(2-carboxyphenylamino)-1-deoxy-D-ribulose 5-phosphate + H(+) = (1S,2R)-1-C-(indol-3-yl)glycerol 3-phosphate + CO2 + H2O [RHEA:23476]
Step 5 of 5: Tryptophan synthase alpha chain, gene trpA (MTBMA_c02390), UniProt P26920, EC 4.2.1.20
  (1S,2R)-1-C-(indol-3-yl)glycerol 3-phosphate + L-serine = D-glyceraldehyde 3-phosphate + L-tryptophan + H2O [RHEA:10532]
  Evidence for the pathway: by sequence model
Step 5 of 5: Tryptophan synthase beta chain 2, gene trpB2 (MTBMA_c02380), UniProt P26921, EC 4.2.1.20
  (1S,2R)-1-C-(indol-3-yl)glycerol 3-phosphate + L-serine = D-glyceraldehyde 3-phosphate + L-tryptophan + H2O [RHEA:10532]
  Cofactors: pyridoxal 5'-phosphate
  Function: The beta subunit is responsible for the synthesis of L-tryptophan from indole and L-serine.
